# WOR4 regulon

Organism: Candida albicans SC5314
Source: YEASTRACT+
Targets: 173 genes: 173 with DNA binding evidence, 0 with expression evidence, 0 with both
Sign: positive means that the factor raises the gene's expression

ChIP-seq (direct evidence; PMID 26772749). Strain SC5314. Condition: White cells. Genes bound (13):
BRG1, C1_10140C_A, C2_01220W_A, C3_02660W_A, C3_05450C_A, C3_05460W_A, C3_07550C_A, FAA4, HNM1, TCC1, URA2, WOR1, YWP1

ChIP-seq (direct evidence; PMID 26772749). Strain SC5314. Condition: Opaque cells. Genes bound (171):
AAF1, AAT1, ADAEC, AGA1, AHR1, ALO1, BCR1, BMT1, BRG1, BUD14, BUD20, C1_00790W_A, C1_01510W_A, C1_02060W_A, C1_02370C_A, C1_02730W_A, C1_05150C_A, C1_05900W_A, C1_05920W_A, C1_06320W_A, C1_09320C_A, C1_09330W_A, C1_09540W_A, C1_10140C_A, C1_10580C_A,
CWP419, ZMS1, C2_01220W_A, C2_02260W_A, C2_03490C_A, C2_03500W_A, C2_03530W_A, MNN41, C2_05640W_A, C2_06930C_A, C2_07720C_A, IRF1, C3_01230C_A, C3_02660W_A, C3_04730C_A, C3_05160C_A, C3_05320W_A, C3_05440C_A, C3_05450C_A, C3_05460W_A, C3_05990C_A, C3_06950W_A, C3_07280C_A, C3_07290W_A, C3_07550C_A,
C4_02720C_A, C4_02740W_A, C4_04020C_A, C4_04400C_A, C5_00510W_A, DNF2, C5_01110W_A, C5_02640W_A, C5_03170C_A, C5_03260C_A, C5_03410C_A, C5_03430W_A, CSU52, C5_04050W_A, C5_04140W_A, C6_00290W_A, C6_00800C_A, C6_00810C_A, C7_01680C_A, C7_01690W_A, C7_03780C_A, C7_04210C_A, CAM1, CFL4, CFL5,
CHT2, CLN3, CRZ2, CR_00130C_A, CR_02630C_A, CR_03510W_A, CR_05580C_A, CR_06450W_A, CR_06820W_A, CTF18, CYC3, CZF1, DAP2, DIP5, DPP1, EFG1, EMC9, FTR1, GAC2, GAL102, GAL7, GAP4, GIT2, GRF10, HAC1,
HGC1, HGT12, HIT1, HNM1, HNM4, HYR1, HYR3, IFA14, IFF6, IFF8, IPT1, JEN2, MDR1, MIR1, MNN1, MNN12, MRP7, NRG1, OFI1, OPI1, OPT1, PBR1, PGA31, PGA53, PGA56,
PHO84, PHO91, PIR1, PMC1, PTH2, PUT4, RBE1, RBR3, REP1, RFG1, RGS2, RHB1, RTA2, SFL1, SHA3, SIM1, SOK1, SPE2, SRR1, STE2, SUN41, SUT1, TCC1, TEC1, TEF4,
VRG4, WOR1, WOR2, WOR3, WOR4, YVC1, YWP1, ZCF31, C2_00130W_A, C7_00650W_A, C5_01120W_A, C1_02560W_A, C7_00640C_A, CR_01160W_A, C5_04040C_A, C4_02730C_A, C5_02960C_A, C7_04220W_A, C1_06290C_A, C1_01500W_A, C3_07720C_A

Systematic name: C3_07730W_A
Product: Wor4p
